Arginine metabolism in Saccharomyces cerevisiae S288C
Subsystem of OptFlux repository model iIN800, a genome-scale metabolic model of Saccharomyces cerevisiae S288C. It holds 20 reactions and 18 genes.

- glutamate_C5H9NO4 + acetyl-CoA_C23H38N7O17P3S => N-acetyl-L-glutamate_C7H11NO5 + coenzyme A_C21H36N7O16P3S in the mitochondria. Amino-acid acetyltransferase (EC 2.3.1.1), encoded by ARG7 [YMR062C].
- N-acetyl-L-glutamate_C7H11NO5 + ATP_C10H16N5O13P3 => ADP_C10H15N5O10P2 + N-acetyl-L-gamma-glutamyl phosphate_C7H12NO8P in the mitochondria. Acetylglutamate kinase (EC 2.7.2.8), encoded by ARG56 [YER069W].
- NADPH_C21H30N7O17P3 + N-acetyl-L-gamma-glutamyl phosphate_C7H12NO8P => phosphate_H3O4P + NADP(+)_C21H28N7O17P3 + N-acetyl-L-glutamate 5-semialdehyde_C7H11NO4 in the mitochondria. N-acetyl-gamma-glutamyl-phosphate reductase (EC 1.2.1.38), encoded by ARG56 [YER069W].
- glutamate_C5H9NO4 + N-acetyl-L-glutamate 5-semialdehyde_C7H11NO4 => N2-acetyl-L-ornithine_C7H14N2O3 + 2-oxoglutarate_C5H6O5 in the mitochondria. Acetylornithine aminotransferase, mitochondrial (EC 2.6.1.11), encoded by ARG8 [YOL140W].
- glutamate_C5H9NO4 + N2-acetyl-L-ornithine_C7H14N2O3 => N-acetyl-L-glutamate_C7H11NO5 + L-ornithine_C5H12N2O2 in the mitochondria. Glutamate N-acetyltransferase (EC 2.3.1.35), encoded by ARG7 [YMR062C].
- 4-guanidinobutanamide_C5H12N4O => 4-guanidinobutanoate_C5H11N3O2 + NH3_H3N in the cytosol. Probable glutamyl-tRNA(Gln) amidotransferase subunit A, mitochondrial (EC 6.3.5.-), encoded by HER2 [YMR293C].
- 4-guanidinobutanamide_C5H12N4O => 4-guanidinobutanoate_C5H11N3O2 + NH3_H3N in the cytosol. Probable amidase (EC 3.5.1.4), encoded by AMD2 [YDR242W].
- S-adenosyl-L-methionine_C15H22N6O5S <=> S-adenosylmethioninamine_C14H23N6O3S + CO2_CO2 in the cytosol. S-adenosylmethionine decarboxylase proenzyme (EC 4.1.1.50), encoded by SPE2 [YOL052C].
- 2 ATP_C10H16N5O13P3 + L-glutamine_C5H10N2O3 + CO2_CO2 => 2 ADP_C10H15N5O10P2 + phosphate_H3O4P + carbamoyl phosphate_CH4NO5P + L-glutamate_C5H9NO4 in the cytosol. Carbamoyl-phosphate synthase arginine-specific large chain (EC 6.3.5.5), encoded by CPA2 [YJR109C].
- L-ornithine_C5H12N2O2 + carbamoyl phosphate_CH4NO5P => phosphate_H3O4P + L-citrulline_C6H13N3O3 in the cytosol. Ornithine carbamoyltransferase (EC 2.1.3.3), encoded by ARG3 [YJL088W].
- L-aspartate_C4H7NO4 + ATP_C10H16N5O13P3 + L-citrulline_C6H13N3O3 <=> AMP_C10H14N5O7P + N-(L-arginino)succinate_C10H18N4O6 + diphosphate_H4O7P2 in the cytosol. Argininosuccinate synthase (EC 6.3.4.5), encoded by ARG1 [YOL058W].
- N-(L-arginino)succinate_C10H18N4O6 <=> fumarate_C4H4O4 + L-arginine_C6H14N4O2 in the cytosol. Argininosuccinate lyase (EC 4.3.2.1), encoded by ARG4 [YHR018C].
- L-arginine_C6H14N4O2 => urea_CH4N2O + L-ornithine_C5H12N2O2 in the cytosol. Arginase (EC 3.5.3.1), encoded by CAR1 [YPL111W].
- L-ornithine_C5H12N2O2 + 2-oxoglutarate_C5H6O5 => L-glutamate 5-semialdehyde_C5H9NO3 + L-glutamate_C5H9NO4 in the cytosol. Ornithine aminotransferase (EC 2.6.1.13), encoded by CAR2 [YLR438W].
- L-ornithine_C5H12N2O2 => putrescine_C4H12N2 + CO2_CO2 in the cytosol. Ornithine decarboxylase (EC 4.1.1.17), encoded by SPE1 [YKL184W].
- 2 ATP_C10H16N5O13P3 + L-glutamine_C5H10N2O3 + CO2_CO2 => 2 ADP_C10H15N5O10P2 + phosphate_H3O4P + carbamoyl phosphate_CH4NO5P + L-glutamate_C5H9NO4 in the cytosol. Glutamine-dependent carbamoyl-phosphate synthase (EC 6.3.5.5), encoded by URA2 [YJL130C].
- S-adenosyl-L-methionine_C15H22N6O5S + putrescine_C4H12N2 => 5'-S-methyl-5'-thioadenosine_C11H15N5O3S + spermidine_C7H19N3 in the cytosol. Spermidine synthase (EC 2.5.1.16), encoded by SPE3 [YPR069C].
- spermidine_C7H19N3 [cytosol] + ubiquinone-9_C54H82O4 [mitochondria] => trimethylenediamine_C3H10N2 [cytosol] + ubiquinol [mitochondria]. Deoxyhypusine synthase (EC 2.5.1.46), encoded by DYS1 [YHR068W].
- spermidine_C7H19N3 + S-adenosylmethioninamine_C14H23N6O3S => 5'-S-methyl-5'-thioadenosine_C11H15N5O3S + spermine_C10H26N4 in the cytosol. Spermine synthase (EC 2.5.1.22), encoded by SPE4 [YLR146C].
- L-asparagine_C4H8N2O3 => L-aspartate_C4H7NO4 + NH3_H3N in the cytosol. L-asparaginase 2 (EC 3.5.1.1), encoded by ASP3-2 [YLR157C].

Genes: ARG7, HER2, DYS1, AMD2, CAR2, CAR1, CPA2, ARG56, ARG8, ARG3, ARG4, ARG1, SPE1, SPE2, SPE3, SPE4, URA2, ASP3-2